Organism: Escherichia coli (strain ATCC 8739 / DSM 1576 / NBRC 3972 / NCIMB 8545 / WDCM 00012 / Crooks)

Member: Chitooligosaccharide deacetylase, gene chbG (EcolC_1899), UniProt B1IPJ7, EC 3.5.1.105
  N,N'-diacetylchitobiose + H2O = N-acetyl-beta-D-glucosaminyl-(1->4)-D-glucosamine + acetate [RHEA:27469]
  diacetylchitobiose-6'-phosphate + H2O = N'-monoacetylchitobiose-6'-phosphate + acetate [RHEA:35083]
  Cofactors: Mg(2+)
  Location: Cytoplasm
  Function: Involved in the degradation of chitin. ChbG is essential for growth on the acetylated chitooligosaccharides chitobiose and chitotriose but is dispensable for growth on cellobiose and chitosan dimer, the deacetylated form of chitobiose. Deacetylation of chitobiose-6-P and chitotriose-6-P is necessary for both the activation of the chb promoter by the regulatory protein ChbR and the hydrolysis of phosphorylated beta-glucosides by the phospho-beta-glucosidase ChbF. Catalyzes the removal of only one acetyl group from chitobiose-6-P to yield monoacetylchitobiose-6-P, the inducer of ChbR and the substrate of ChbF.
  Evidence for the pathway: by sequence model

Pathway: chitin degradation (glycan degradation) in Escherichia coli (strain ATCC 8739 / DSM 1576 / NBRC 3972 / NCIMB 8545 / WDCM 00012 / Crooks).
